abscisic acid degradation to phaseic acid

Organism: Arabidopsis thaliana
Source: AraCyc PMN 17

Reaction steps:
1. 2-cis-abscisate + a reduced [NADPH-hemoprotein reductase] + dioxygen => 8'-hydroxyabscisate + an oxidized [NADPH-hemoprotein reductase] + H2O (EC 1.14.14; 1.14.13.93-RXN)
   enzyme: abscisic acid 8'-hydroxylase, encoded by CYP707A4 (AT3G19270); evidence: PMID 15044947, 15064374. Note: The Arabidopsis thaliana gene CYP707A4 was recombinantly expressed in both insect cells using a baculovirus system [PMID 15064374] and yeast [PMID 15044947]. In both cases, the activity of the enzyme was studied using microsomal preparations. The enzyme was shown to catalyze the hydroxylation of (+)-ABA but not its enantiomer (-)-ABA [PMID 15064374, 15044947].
   enzyme: abscisic acid 8'-hydroxylase, encoded by CYP707A2 (AT2G29090); evidence: PMID 16543410, 15064374, 15044947, 21414645. Note: The Arabidopsis thaliana gene CYP707A2 was recombinantly expressed in both insect cells using a baculovirus system [PMID 15064374] and yeast [PMID 15044947]. In the case of the yeast expression system, the enzyme encoded by the gene, a cytochrome P450 oxidoreductase, was shown to catalyze the hydroxylation of (+)-ABA but not its enantiomer (-)-ABA [PMID 15044947]. Interestingly, the catalytic activity could not be detected in the insect cell microsomal preparations [PMID 15064374]. The authors of this study postulated that the failure to catalyze the reaction might be the result of the instability of the CYP707A2 protein whose spectral analysis only detected the inactive form with the 420-nm Soret absorption peak [PMID 15064374]. Several lines of evidence indicate that CYP707A2 also produces neophaseate via 9'-hydroxyabscisate from 2-cis-abscisate as an side-product, hence exhibits abscisic acid 9'-hydroxylase activity. First, the amount of neophaseate is severely reduced in a ΔCYP707a1a3 double mutant which also shows a dramatic reduction of phaseic acid. Furthermore, CYP707A2 is inhibited by the P450 inhibitor uniconazole-P which prevents both the generation of phaseic acid and neophaseate but both are not affected by another P450 inhibitor tebuconazole which is specific for 14α-demethylases. Finally, in vitro assays with CYP707A2 heterologously expressed in yeast demonstrated the conversion of 2-cis-abscisate to neophaseate via 9'-hydroxyabscisate in addition to its abscisic acid 8'-hydroxylation activity [PMID 21414645].
   enzyme: abscisic acid 8'-hydroxylase, encoded by CYP707A1 (AT4G19230); inhibited by tetcyclacis; evidence: PMID 15044947, 15064374, 16543410. Note: The Arabidopsis thaliana gene CYP707A1 was recombinantly expressed in both insect cells using a baculovirus system [PMID 15064374] and yeast [PMID 15044947]. In both cases, the activity of the enzyme was studied using microsomal preparations. The enzyme was shown to catalyze the hydroxylation of (+)-ABA but not its enantiomer (-)-ABA [PMID 15064374, 15044947]. The expression of CYP707A1 in Arabidopsis plants was shown to be stimulated by application of ABA [PMID 15064374]. The CYP707A1 protein is an NADPH-dependent P450 oxidoreductase. Mutation of the highly conserved cysteine residue (Cys411Ala) in the motif 'PFGNGTHSCPG' led to the complete abolition of the production of PA [PMID 15044947]. Note: in the yeast expression system [PMID 15044947], the direct product of the P450 oxidation reaction, 8'-hydroxy-ABA, was not detected; the product of the reaction is phaseic acid, the product of the spontaneous cyclization of 8'-hydroxy-ABA).
   enzyme: abscisic acid 8'-hydroxylase, encoded by CYP707A3 (AT5G45340); inhibited by uniconazole-P (competitive); evidence: PMID 15044947, 15064374. Note: The Arabidopsis thaliana gene CYP707A3 was recombinantly expressed in both insect cells using a baculovirus system [PMID 15064374] and yeast [PMID 15044947]. In both cases, the activity of the enzyme was studied using microsomal preparations. The enzyme was shown to catalyze the hydroxylation of (+)-ABA but not its enantiomer (-)-ABA [PMID 15064374, 15044947]. The expression of CYP707A3 in Arabidopsis plants was shown to be stimulated by application of ABA, gibberellic acid or brassinolide [PMID 15064374]. The CYP707A3 protein is an NADPH-dependent P450 oxidoreductase. CYP707A3 was shown to catalyze the 8'-hydroxylation of ABA, but not the isomarization of 8-OH-ABA to PA [PMID 15064374]. Note: in the yeast expression system [PMID 15044947], the direct product of the P450 oxidation reaction, 8'-hydroxy-ABA, was not detected; the product of the reaction is phaseic acid, the product of the spontaneous cyclization of 8'-hydroxy-ABA).
2. 8'-hydroxyabscisate => phaseic acid (RXN-8153; spontaneous)
3. phaseic acid + a reduced electron acceptor => dihydroxyphaseic acid + an oxidized electron acceptor (EC 1.1.1; RXN-8154)
   no enzyme is linked to this step in the database

Genes (5): CYP707A4, CYP707A2, CYP707A1, CYP707A3, CYP722A1

Identifier: PWY-5271
Pathway class: Abscisic Acid Degradation
Linked pathways: 2-cis-abscisate -> abscisic acid biosynthesis
Expected taxonomic range: Magnoliopsida
References: PMID 15862093, 15064374, 15044947, 9808729

Summary:
Supporting evidence for this pathway in Arabidopsis thaliana col: This pathway is on the list of Accept-If-Predicted Pathways (AIPP) generated for the COMET project, which includes pathways that are present widely throughout the plant kingdom. The AIPP list contains pathways that are automatically accepted if they are predicted for any plant species database. However, AIPP pathways are not automatically imported into databases if they are not predicted by the Pathologic program. Summary from MetaCyc: General Background The plant hormone abscisic acid (ABA) is involved in the regulation of several crucial physiological and developmental processes in plants, as well as in the adaptative responses to environmental stresses. The regulation of these processes hinges on the size of the bioactive ABA pool. This pool is thought to be maintained through a finely tuned equilibrium between ABA biosynthesis and catabolism. Among the ABA catabolic pathways, the 8'-hydroxylation pathway leading to the formation of phaseic acid (this pathway) appears to be the major regulation point (but see also abscisic acid degradation to neophaseic acid and abscisic acid degradation to 7'-hydroxyabscisate). Phaseic acid (PA) and its derivative dihydrophaseic acid (DPA) are inactive forms of the hormone. About This Pathway The inactivation of ABA to PA involves two steps: the 8'-hydroxylation of ABA to 8'-hydroxy-ABA (8'-OH-ABA) which is in turn converted to PA. Several cytochrome P450 monooxygenases have been described in the literature that can catalyze the conversion of ABA to 8'-OH-ABA [PMID 9808729, 15064374, 15044947]. So far, these enzymes have demonstrated a requirement for NADPH as electron donor [PMID 15044947, 15064374]. A certain amount of doubt remains as to whether the conversion of 8'-OH-ABA to phaseic acid occurs spontaneously or is the result of an enzymatic activity: indeed, although the reaction appears to occur quickly in vitro, the reaction might require an enzyme in vivo.
